ZC3HAV1: innate immunity interactions
Curated in InnateDB. Organism: Homo sapiens.

- BMI1 interacts with ZC3HAV1 (physical association). coimmunoprecipitation, epithelial cell, prostate gland, PMID 24457600; affinity chromatography technology, PMID 24457600
- EZH2 interacts with ZC3HAV1 (physical association). anti bait coimmunoprecipitation, epithelial cell, prostate gland, PMID 24457600; affinity chromatography technology, PMID 24457600
- ISG15 interacts with ZC3HAV1 (physical association). affinity chromatography technology, PMID 16009940; unspecified method, epithelial cell, cervical cancer cell line, PMID 16009940
- RNF2 interacts with ZC3HAV1 (physical association). anti bait coimmunoprecipitation, epithelial cell, prostate gland, PMID 24457600; affinity chromatography technology, PMID 24457600
- STAT2 interacts with ZC3HAV1 (physical association; ZC3HAV1 dna). chromatin immunoprecipitation assay, epithelial cell, cervical cancer cell line, PMID 20048147
- ZC3HAV1 interacts with DDX58 (physical association). anti tag coimmunoprecipitation, epithelial cell, embryonic kidney cell line, PMID 21102435; fluorescent resonance energy transfer, epithelial cell, cervical cancer cell line, PMID 21102435; anti bait coimmunoprecipitation, fibroblast, embryonic fibroblast cell line, PMID 21102435
- ZC3HAV1 interacts with ELAVL1 (physical association; ZC3HAV1 rna). anti bait coimmunoprecipitation, epithelial cell, cervical cancer cell line, PMID 19322201
- ZC3HAV1 interacts with IRF3 (physical association; ZC3HAV1 dna). chromatin immunoprecipitation assay, epithelial cell, cervical cancer cell line, PMID 20048147
- ZC3HAV1 interacts with STAT1 (physical association; ZC3HAV1 dna). chromatin immunoprecipitation assay, epithelial cell, cervical cancer cell line, PMID 20048147
- ZC3HAV1 physically interacts with DDX58 (physical interaction). surface plasmon resonance, PMID 21102435